A KEGG ortholog group

[Pathways]
* Vibrio cholerae infection (map05110)
* Biofilm formation - Vibrio cholerae (map05111)

[Functional classification]
* KEGG Orthology (KO) > Brite Hierarchies > Protein families: metabolism > Peptidases and inhibitors
* Enzymes > 3. Hydrolases > 3.4  Acting on peptide bonds (peptidases) > 3.4.24  Metalloendopeptidases > 3.4.24.25  this ortholog
* Peptidases and inhibitors > Metallo peptidases > Family M4: thermolysin family

Name of this ortholog: vibriolysin
KEGG ortholog K08604
Symbol: hap, nprV
EC: 3.4.24.25

[Cross-references]
* COG: COG3227

[References]
* David VA et al. Cloning, sequencing and expression of the gene encoding the extracellular neutral protease, vibriolysin, of Vibrio proteolyticus. Gene 112:107-12 (1992) PMID:1551587
